Curated chemical-gene interactions, Comparative Toxicogenomics Database
Organism: Canis lupus familiaris

Effects on cell and tissue processes:
- the compound inhibits the reaction [Propranolol results in decreased regulation of blood pressure], in Blood Vessels (PMID 2463453)

Compound: 5,7-Dihydroxytryptamine (MeSH D015116)
